Pathway figure: Effect of colonization with P
Paper: Transcriptional responses of soybean roots to colonization with the root endophytic fungus Piriformospora indica reveals altered phenylpropanoid and secondary metabolism. Ruchika Bajaj, et al. Sci Rep. 2018;8:10227. PMC6035220, F5

Caption: Effect of colonization with P. indica on the expression of genes within the flavonoid biosynthetic pathway. Red colored squares indicate genes upregulated in the comparison of control versus P. indica; blue colored squares indicate down-regulated genes in this comparison. Homologs in Arabidopsis of all upregulated and downregulated soybean genes were mapped to the Arabidopsis KEGG pathway for flavonoid biosynthesis–. Enzyme Commission (EC) codes colored in green boxes represent enzymatic steps present in soybean. While several steps early in the pathway are downregulated, genes in steps leading to biosynthesis of luteolin (purple box) and quercetin (pink box) are upregulated.
